EC glucose and glycogen metabolism in hypoxia and nutrient-deprivation conditions
Endothelial Cell Glucose Metabolism and Angiogenesis. Wa Du, et al. Biomedicines. 2021 Feb;9(2):147. PMC7913320, Figure 4

EC glucose and glycogen metabolism in hypoxia and nutrient-deprivation conditions. Under hypoxia and nutrient-deprivation conditions, cellular energy levels are decreased and autophagy is upregulated by the AMPK–mTORC1 pathway. The autophagy–lysosomal pathway promotes the recycling of nutrients, including glucose, for cell survival. In response to environmental changes, ECs use glycogen as a backup energy source. Upon nutrient deprivation, TFEB translocates to the cell nucleus, where it activates target genes involved in lysosomal function and autophagy. Upregulated autophagy/lysosomal activity supports ECs to resist the detrimental effects of hypoxia and nutrient deprivation. Red color represents the key metabolic genes.

Text mining of the figure suggests these Homo sapiens genes: PRKAG2, PRKAA1, PRKAA2, PRKAB1, PRKAB2, PRKAG1, PRKAG3, TFEB, GSK3B
